Transcription factor: LYL1 (LYL1 basic helix-loop-helix family member)
Species: Homo sapiens
Database: TRRUST v2
Content: regulatory links found by sentence-based text mining and checked by hand

Activated targets (1):
- ERG (ETS transcription factor ERG): PMID 21536859

Repressed targets (1):
- NFKB1 (nuclear factor kappa B subunit 1): PMID 10023675

Targets, direction not stated (2):
- ANGPT2 (angiopoietin 2): PMID 22792348
- STMN1 (stathmin 1): PMID 23000483
